# DICER1/hAgo2/PRKRA
Type: complex
Organism: Homo sapiens
Identifier: SIGNOR-C41
Members: PRKRA, AGO2, DICER1

Targets:
1. DICER1/hAgo2/PRKRA (complex) up-regulates NcRNA_processing (phenotype) (indirect). PMID 23661684